A drug

Properties:
* Formula: C20H21N7O7. 2Na
* Exact mass: 517.1298
* Mol weight: 517.40

Efficacy:
* Antidote (antifolate), Antineoplastic (enhancer)

Diseases:
* Osteosarcoma
* Colorectal cancer

Name of this drug: Sodium levofolinate
KEGG drug D11394
Also called: Levoleucovorin disodium; Khapzory (TN)

Classification:
* Anatomical Therapeutic Chemical (ATC) classification > V VARIOUS > V03 ALL OTHER THERAPEUTIC PRODUCTS > V03A ALL OTHER THERAPEUTIC PRODUCTS > V03AF Detoxifying agents for antineoplastic treatment > V03AF10 Sodium levofolinate

Comment:
* Levoleucovorin counteracts the therapeutic and toxic effects of folic acid antagonists
* Levoleucovorin enhances the therapeutic and toxic effects of fluorouracil
* ATC code: V03AF10
* Chemical structure group: DG03003
* Product (DG03003): D04715<US> D11394<US> D11555<JP/US>

Cross-references:
* CAS: 1141892-29-6
* PubChem: 384585372
